Biosynthetic pathway of benzylisoquinoline alkaloids in opium poppy (Papaver somniferum L
Wounding and Phospholipase C Inhibition: Evaluation of the Alkaloid Profiling in Opium Poppy. Barbora Hans, et al. Plants (Basel). 2025 May;14(10). PMC12114792, F1

Biosynthetic pathway of benzylisoquinoline alkaloids in opium poppy (Papaver somniferum L.). Tyrosine/DOPA decarboxylase (TYDC); tyrosine aminotransferase (TyrAT); 4-hydroxyphenylpyruvate (4-HPP); 4-hydroxyphenylacetaldehyde (4-HPAA); norcoclaurine synthase (NCS); norcoclaurine 6-O-methyltransferase (6-OMT); (R,S)-coclaurine N-methyltransferase (CNMT); (S)-N-methylcoclaurine 3-hydroxylase (NMCH); (R,S)-3′-hydroxy-N-methylcoclaurine 4′-O-methyltransferase (4-OMT); (R,S)-norreticuline 7-O-methyltransferase (N7OMT); (R,S)-reticuline 7-O-methyltransferase (7-OMT); berberine bridge enzyme (BBE); STORR fusion protein (STORR); salutaridine synthase (SalSyn); salutaridine reductase (SalR); salutaridinol 7-O-acetyltransferase (SalAT); thebaine synthase (THS); thebaine 6-O-demethylase (T6ODM); codeinone reductase (COR); codeine O-demethylase (CODM); neopinone isomerase (NISO)
